RABV-induced incomplete autophagy
Autophagy and Apoptosis in Rabies Virus Replication. Saisai Li, et al. Cells. 2024 Jan;13(2). PMC10814280, F1

Mechanism of RABV-induced incomplete autophagy. (1) RABV activates the initiation of autophagy. RABV activates the AMPK signaling pathway upon invasion. On the one hand, activated AMPK inhibits mTORC1, thus blocking the inhibition of mTORC1 on the ULK1 complex. On the other hand, AMPK can positively regulate two factors, AKT and MAPK, to activate the ULK1 complex and prompt the initiation of autophagy. In addition, the P protein of rabies virus binds to Beclin1 in the PI3KC3 complex and reduces the phosphorylation of CASP2, which not only positively regulates the AMPK signaling pathway but also negatively regulates the mTORC1 signaling pathway, which activates the initiation of autophagy. (2) RABV prevents the fusion of autophagosome and lysosome: the P protein of RABV binds to Beclin1, wraps immature autophagosomes, inhibits the fusion of autophagosome and lysosome, and blocks the degradation of autophagosomes. (3) IFIM3 was able to directly inhibit the ULK1 complex and promote mTORC1 phosphorylation, indirectly inhibiting the ULK1 complex. Blocked the initiation of autophagy induced by RABV invasion

Possible Homo sapiens genes, matched automatically to the figure's text: CASP2, ATG12, IFITM3, ATG3, ATG4B, ATG7, ULK1
